Organism: Vibrio splendidus LGP32
Source: RegPrecise 3
Regulator type: RNA regulatory element
Size: 6 genes in 1 operons
Method: comparative genomics reconstruction; positions are relative to the first gene's start codon

Regulated operons:
- trpE-trpG-trpD-trpC-trpB-trpA. Element: TTAATTGGTGGCGCA... at -191 (score 67.4). Genes: trpE (VS_1966): Anthranilate synthase, aminase component (EC 4.1.3.27); trpG (VS_1967): Anthranilate synthase, amidotransferase component (EC 4.1.3.27); trpD (VS_1968): Anthranilate phosphoribosyltransferase (EC 2.4.2.18); trpC (VS_1969): Indole-3-glycerol phosphate synthase (EC 4.1.1.48) / Phosphoribosylanthranilate isomerase (EC 5.3.1.24); trpB (VS_1970): Tryptophan synthase beta chain (EC 4.2.1.20); trpA (VS_1971): Tryptophan synthase alpha chain (EC 4.2.1.20).

Regulon: Trp_leader regulon
Biological process: Tryptophan biosynthesis
Regulator family: RF00513
Regulog: Trp_leader - Vibrionales
